carbaryl degradation

Organisms with evidence: Pseudomonas sp. C5pp, Pseudomonas sp. C6 (2012), Pseudomonas sp. NCIB9816-4
Source: MetaCyc
The source copy stores no step order; order and directions below are inferred from shared metabolites.

Reactions in order:
1. carbaryl + H2O + H+ => 1-naphthol + methylamine + CO2 (EC 3.5.1.137; RXN-21085)
   enzyme: carbaryl hydrolase [Pseudomonas sp. C5pp], encoded by mcbA (A0A140DCH5)
2. 1-naphthol + oxygen + NAD(P)H + H+ => naphthalene-1,2-diol + H2O + NAD(P)+ (EC 1.14.13.M78; RXN-21086)
   enzyme: 1-naphthol 2-hydroxylase [Pseudomonas sp. C6 (2012)], encoded by 1-NH (A0A140DCH8)
3. naphthalene-1,2-diol + oxygen => H+ + 2-hydroxychromene-2-carboxylate (EC 1.13.11.56; RXN-8612)
   enzyme: 1,2-dihydroxynaphthalene dioxygenase [Pseudomonas sp. NCIB9816-4], encoded by nahC (Q7B7H7); inhibited by o-phenanthroline, Hg2+, Cu2+, bathophenanthroline sulfonate, 2,2'-dipyridyl, 4-methylcatechol (competitive), 8-hydroxyquinoline, 1,2-naphthoquinone (allosteric), 3-methylcatechol (competitive), Co2+, Fe3+
   enzyme: 1,2-dihydroxynaphthalene dioxygenase [Pseudomonas sp. C5pp], encoded by nahC
4. 2-hydroxychromene-2-carboxylate <=> trans-O-hydroxybenzylidenepyruvate (EC 5.99.1.4; RXNN-386)
   enzyme: 2-hydroxychromene-2-carboxylate isomerase [Pseudomonas sp. NCIB9816-4], encoded by nahD (Q51948); cofactors: glutathione
   enzyme: 2-hydroxychromene-2-carboxylate isomerase [Pseudomonas sp. C5pp], encoded by nahD
5. trans-O-hydroxybenzylidenepyruvate + H2O => salicylaldehyde + pyruvate (EC 4.1.2.45; RXN-8615)
   enzyme: trans-o-hydroxybenzylidenepyruvate hydratase-aldolase [Pseudomonas sp. NCIB9816-4], encoded by nahE (P0A144)
   enzyme: trans-o-hydroxybenzylidenepyruvate hydratase-aldolase [Pseudomonas sp. C5pp], encoded by nahE
6. salicylaldehyde + NAD+ + H2O => salicylate + NADH + 2 H+ (EC 1.2.1.65; 1.2.1.65-RXN)
   enzyme: salicylaldehyde dehydrogenase [Pseudomonas sp. NCIB9816-4], encoded by nahF (P0A391)
   enzyme: salicylaldehyde dehydrogenase [Pseudomonas sp. C5pp], encoded by nahF

Genes (6): mcbA, 1-NH, nahC, nahD, nahE, nahF

Identifier: PWY-8111
Pathway class: Aromatic Compound Degradation
Expected taxonomic range: Bacteria
